Organism: Arabidopsis thaliana
Source: AraCyc 15.0

Reactions in order:
1. all-trans-β-carotene => 9-cis-β-carotene (EC 5.2.1.14)
   enzyme: β-carotene isomerase, encoded by AT1G64680.1, AT4G01995.1, AT1G03055.1; evidence: computational
2. 9-cis-β-carotene + oxygen => 9-cis-10'-apo-β-carotenal + β-ionone (EC 1.13.11.68)
   enzyme: 9-cis-β-carotene 9',10'-cleavage dioxygenase, encoded by AT2G44990.1; cofactors: Fe2+; evidence: experimental, PMID 22422982
   enzyme: 9-cis-β-carotene 9',10'-cleavage dioxygenase, encoded by AT2G44990.2; evidence: computational
3. 9-cis-10'-apo-β-carotenal + 2 oxygen => carlactone + (2E,4E,6E)-7-hydroxy-4-methylhepta-2,4,6-trienal (EC 1.13.11.69)
   enzyme: 9-cis-10'-apo-β-carotenal cleavage dioxygenase, encoded by AT4G32810.1; evidence: experimental, PMID 22422982, 12815068
   enzyme: 9-cis-10'-apo-β-carotenal cleavage dioxygenase, encoded by AT4G32810.2; evidence: computational
4. carlactone + oxygen + an oxidized electron acceptor => carlactone carboxylate + a reduced electron acceptor + H+
   no enzyme is linked to this step in the database
5. carlactone carboxylate + an oxidized electron acceptor + H+ => (+)-5-deoxystrigol + a reduced electron acceptor
   no enzyme is linked to this step in the database

Genes (5): AT1G64680, AT4G01995, D27, CCD7, CCD8

Pathway name: 5-deoxystrigol biosynthesis

Identifier: PWY-7101
Pathway class: Plant Hormone Biosynthesis
Linked pathways: all-trans-β-carotene -> β-carotene biosynthesis
Evidence: experimental
References: PMID 21119045

Summary:
General Background

Strigolactones are plant hormones that stimulate the branching and growth of symbiotic arbuscular mycorrhizal fungi, but inhibit plant shoot branching. They promote the probability of establishment of a symbiotic association between the plant and the fungi.

The first strigolactone ((+)-strigol) was described from Gossypium hirsutum (cotton) infected by the root parasitic weeds Striga (witchweed) (hence the name). It has been shown that the seeds of the parasites germinated only if they were exposed to stimulant molecules present in the root exudate of the host. Although the nature of strigol was not understood at the time, it was observed that it was active at hormonal levels [PMID 17780042].

Discovery of additional strigolactones from other plants followed, such as sorgolactone from Sorghum bicolor, alectrol from Vigna unguiculata and (+)-orobanchol from Trifolium pratense (red clover).

The real purpose of strigolactones, which was understood 40 years after the discovery of strigol, is to promote the formation of symbiotic associations known as arbuscular mycorrhiza, which consist of close interaction between the plants roots and Glomeromycota fungi [PMID 15944706, 16574693]. Arbuscular mycorrhiza, which are found in more than 80% of higher plant species, are one of the most ancient symbioses of land plants. The fungi acquire and deliver nutrients to the plants, which in return provide the fungi with carbohydrates produced by photosynthesis [PMID 15944687].

The lactones induce extensive hyphal branching in germinating spores of the fungi, which increases the chance of contact with the root and subsequently infecting it. The branching phenomenon has been known for more than 30 years before the identity of the chemical signal that promotes it has been traced to strigolactone.

Since strigolactones are very labile and active at concentrations as low as picomolar, they are active only in close proximity to potential host roots, ensuring successful interaction between the fungi and the roots.

About This Pathway

Although the involvement of several dioxygenases in the pathway has been found earlier, full understanding of the earlier steps of the pathway leading to strigolactones biosynthesis was obtained only in 2012 [PMID 22422982]. The first committed step is catalyzed by a β-carotene isomerase, which converts the all-trans version of β-carotene to 9-cis-β-carotene. A dioxygenase, encoded by the CCD7 gene, cleaves this molecule between the 10' and 9' positions, producing 9-cis-10'-apo-β-carotenal (and releasing β-ionone). The key enzyme of the pathway, encoded by the CCD8 gene, catalyzes a complex reaction that involves the incorporation of two oxygen molecules and complete rearrangement, resulting in carlactone, a precursor of strigolactones that already contains some of the important structural features [PMID 22422982]. 

While the later steps of the pathway are not known yet, it has been proposed that only two additional steps may be necessary to obtain the synthesis of (+)-5-deoxystrigol [PMID 22422982].
